Reaction: Salicin (MNXM1094090) [side 1] = Salicin (MNXM1094090) [side 2]
Mass and charge balanced. Transport between compartments.
Compounds:
- Salicin (MNXM1094090; biggM:rbl_B)

The same reaction in each source database:
- BiGG: Salicin [model boundary] = Salicin [extracellular]
- BiGG: Salicin [cytosol] = Salicin [extracellular]

Names: Salicin exchange; Salicin transport (transport mechanism unknown - evidence from biolog data)

Source identifiers: BiGG EX_rbl_B_e, BiGG RBL_B_Et
MetaNetX MNXR157084
